A KEGG ortholog group

Diseases:
- Syndromic disorder with short stature (H02481)

Functional classification:
- KEGG Orthology (KO) > Brite Hierarchies > Protein families: genetic information processing > Transcription factors
- Transcription factors > Eukaryotic type > Helix-turn-helix > Homeo domain Paired-related

The ortholog described above: homeobox protein goosecoid
KEGG ortholog K09324
Symbol: GSC

Genes in model organisms:
- Homo sapiens (human): GSC
- Mus musculus (house mouse): Gsc
- Drosophila melanogaster (fruit fly): Gsc
- Caenorhabditis elegans (nematode): ceh-45
- Rattus norvegicus (rat): Gsc
- Danio rerio (zebrafish): gsc

References:
- Tucker AS et al. Bapx1 regulates patterning in the middle ear: altered regulatory role in the transition from the proximal jaw during vertebrate evolution. Development 131:1235-45 (2004) doi:10.1242/dev.01017
